Organism: Pseudomonas aeruginosa PAO1
Location: Cytoplasmic
General function: regulation of transcription, DNA-templated
Specific function: DNA binding

Protein: probable transcriptional regulator (PA1015)